L-threonine biosynthesis in Escherichia coli O6:H1 (strain CFT073 / ATCC 700928 / UPEC)

Class: Amino-acid biosynthesis

Sub-pathway: L-threonine from L-aspartate
Step 2 of 5: Aspartate-semialdehyde dehydrogenase, gene asd (c4220), UniProt Q8FCR6, EC 1.2.1.11
  L-aspartate 4-semialdehyde + phosphate + NADP(+) = 4-phospho-L-aspartate + NADPH + H(+) [RHEA:24284]
  Evidence for the pathway: by sequence model
Step 4 of 5: Homoserine kinase, gene thrB (c0004), UniProt Q8FLD8, EC 2.7.1.39
  L-homoserine + ATP = O-phospho-L-homoserine + ADP + H(+) [RHEA:13985]
  Location: Cytoplasm
  Function: Catalyzes the ATP-dependent phosphorylation of L-homoserine to L-homoserine phosphate.
  Evidence for the pathway: by sequence model
